SRRM4: pathway-derived functional interactions
Reactome functional interaction network. Organism: Homo sapiens.

- SRRM4 is acted on by [expression control] REST.